TNFRSF10A (Homo sapiens): relations recorded in Comparative Toxicogenomics Database
This database curates links between chemicals and genes. Its gene-to-gene pairs are inferred by rule, often only because both genes are linked to the same chemical, so the cited papers may not show a direct effect.

TNFRSF10A changes the state of BID [PMID 17437844, 25930665]; CASP3 [PMID 17437844]; PARP1 [PMID 20605676]; PTK2 [PMID 17437844]; STAT3 [PMID 22027265].
TNFRSF10A has its expression controlled by FOXO1 [PMID 21179458]; FOXO3 [PMID 21179458]; FOXO4 [PMID 21179458]; GLI1 [PMID 22087285]; GLI2 [PMID 22087285]; IL10 [PMID 16173061]; NFKBIA [PMID 16024638]; NOG [PMID 27188386]; TNFRSF10A-AS1 [PMID 33656867]; TNFSF10 [PMID 18226269, 19509267, 25930665].
TNFRSF10A is affected by (-)-epigallocatechin 3-gallate [PMID 31195006]; 1-fluoro-2,4-dinitrobenzene [PMID 23999411]; 17beta-estradiol [PMID 20106945, 23019147, 31614463]; 2,2',4,4'-Tetrabromodiphenyl ether [PMID 27589474]; 2-(2-amino-3-methoxyphenyl)chromen-4-one [PMID 24930757]; 4,4'-sulfonyldiphenol [PMID 33312107]; 4-(ethoxymethylene)-2-phenyloxazol-5-one [PMID 23999411]; 4-tert-butylphenol [PMID 15816839]; 5-aza-2'-deoxycytidine [PMID 17653094]; 5-fluorouracil [PMID 15585621, 26544897, 34151400]; 8-Br-cAMP [PMID 22079614]; 9-cis-retinoic acid [PMID 16449964]; Arsenic [PMID 32525701]; Arsenic Trioxide [PMID 24377552, 28587418]; Butylparaben [PMID 24481588]; CD437 [PMID 16024638]; Copper [PMID 30911355]; Docetaxel [PMID 11212279]; DuP 697 [PMID 15572759]; Glyphosate [PMID 32800223]; Gold [PMID 28433809]; Ilimaquinone [PMID 24930757]; Isoangustone A [PMID 20229524]; LY294002 [PMID 15942663, 21179458]; Licochalcone B [PMID 35948134].
TNFRSF10A is affected by N(alpha)-methyl-L-tryptophan [PMID 31054353]; N-(2-aminoethyl)-5-chloroisoquinoline-8-sulfonamide [PMID 15520213]; N-Nitrosopyrrolidine [PMID 32234424]; N-acetyl-L-cysteine [PMID 21741372, 24930757, 35288263]; N-benzyloxycarbonyl-L-leucyl-L-leucyl-L-leucinal [PMID 16287099]; NS-398 [PMID 15572759]; Nonidet P-40 [PMID 26552463]; O-methyleugenol [PMID 32234424]; Pendulone [PMID 35288263]; Pentoxifylline [PMID 20804743]; Resveratrol [PMID 17636462, 19561642, 19846903, 21179458, 21209944, 22406996 and 2 more]; SB-202190 [PMID 24930757]; SC-58125 [PMID 15572759]; SC560 [PMID 15572759]; Selenium [PMID 27920530]; Zinc deficiency [PMID 18593933]; aflatoxin B1 [PMID 20106945, 21632981, 21641981, 22100608, 27153756, 30157460]; all-trans-retinoic acid [PMID 16242776]; alvocidib [PMID 16820931]; aristolochic acid A [PMID 33212167]; atazanavir sulfate [PMID 33819548]; benzo[a]pyrene [PMID 20106945, 21632981, 22316170, 24289642, 26238291, 27901495 and 2 more]; benzo[a]pyrene diol epoxide I [PMID 19150397, 20382639]; bis(2-chloroethyl) sulfide; bis(2-ethylhexyl) phthalate [PMID 31163220].
TNFRSF10A is affected by bisphenol A [PMID 24586524, 25181051, 33312107]; bortezomib [PMID 12902978, 17326159, 17327374, 17510429, 17620439, 17875785 and 2 more]; brefeldin A [PMID 17326159]; bupropion [PMID 21354251]; butanal [PMID 26079696]; caffeine [PMID 31195006]; cannabidiol [PMID 30096889]; cantharidin [PMID 27113412]; capsaicin [PMID 19502594, 19846903]; carbamazepine [PMID 25979313]; celastrol [PMID 20605676]; celecoxib [PMID 15572759]; chelator [PMID 30911355]; chenodeoxycholic acid [PMID 33819548]; chlorambucil [PMID 14614459]; chloroquine [PMID 27692344]; chlorpyrifos [PMID 32800223]; cisplatin [PMID 21037225, 21532991, 27392435, 30871063]; copper(II) sulfate [PMID 19549813]; curcumin [PMID 18226269, 23452621]; cycloheximide [PMID 11212279]; cyclosporin A [PMID 20106945, 25562108, 33819548]; cylindrospermopsin [PMID 23726867]; daunorubicin [PMID 17204177]; deltamethrin [PMID 32800223].
TNFRSF10A is affected by deoxycholic acid [PMID 33819548]; diazinon [PMID 27920530]; dioxygen [PMID 23452621]; dorsomorphin [PMID 27188386]; doxorubicin [PMID 15897917, 17437844, 30031762]; embelin [PMID 24694877]; entinostat [PMID 26272509, 27188386]; epichlorohydrin [PMID 22723965]; esculetin [PMID 19786087]; ethyl methanesulfonate [PMID 23649840]; fluvastatin [PMID 16996129]; formaldehyde [PMID 23649840]; genistein [PMID 23452621]; glycochenodeoxycholic acid [PMID 33819548]; glycocholic acid [PMID 33819548]; glycodeoxycholic acid [PMID 33819548]; helenalin [PMID 16024638]; magnesium oxide [PMID 27920530]; melittin [PMID 22027265]; mercury dibromide [PMID 26272509, 27188386]; metformin [PMID 29309887]; methotrexate [PMID 17637740, 21678067]; methyl methanesulfonate [PMID 23649840]; methylmercury chloride [PMID 28001369]; metiram [PMID 32800223].
TNFRSF10A is affected by nefazodone [PMID 33819548]; nickel atom [PMID 24768652]; nystatin [PMID 17876056]; o-anisidine [PMID 28089782]; ouabain [PMID 31436044]; ozone [PMID 27206323]; paclitaxel [PMID 11212279, 29309887]; paraquat [PMID 18836921]; perfluorooctanoic acid [PMID 26879310]; phenethyl caffeate [PMID 24289642]; phenylmercury acetate [PMID 26272509, 27188386]; poly(ethylene imine) [PMID 28433809]; propanal [PMID 26079696]; propylparaben [PMID 24481588]; pyrethrins [PMID 35321623]; quercetin [PMID 17548900, 17876056, 21632981]; sesquiterpene [PMID 18070620]; silver molecular entity [PMID 30096344]; sulforaphane [PMID 31838189]; sulindac sulfide [PMID 15180942]; sunitinib [PMID 31533062]; temozolomide [PMID 31758290]; thalidomide [PMID 16531263]; thymoquinone [PMID 24289642]; trichostatin A [PMID 24935251, 28542535].
TNFRSF10A is affected by triclosan [PMID 34681664]; troglitazone [PMID 19140230]; valproic acid [PMID 28001369]; vemurafenib [PMID 27169980]; vorinostat [PMID 19509267, 19737941]; zoledronic acid [PMID 16996129, 19036117].